A KEGG ortholog group

Pathways:
* Thermogenesis (map04714)

Diseases:
* Autosomal recessive spinocerebellar ataxias (H01891)
* Autosomal recessive spinocerebellar ataxias with axonal neuropathy (H02573)

Functional classification:
* KEGG Orthology (KO) > Brite Hierarchies > Protein families: genetic information processing > Mitochondrial biogenesis
* Mitochondrial biogenesis > Mitochondrial quality control factors > Mitochondrial respiratory chain complex assembly factors > Complex-IV assembly factors

Name of this ortholog: cytochrome c oxidase assembly factor 7
KEGG ortholog K18180
Symbol: COA7, SELRC1, RESA1

Genes in model organisms:
* Homo sapiens (human): COA7
* Mus musculus (house mouse): Coa7
* Drosophila melanogaster (fruit fly): Coa7
* Caenorhabditis elegans (nematode): coa-7
* Rattus norvegicus (rat): Coa7
* Danio rerio (zebrafish): coa7

References:
* Kozjak-Pavlovic V et al. C1orf163/RESA1 is a novel mitochondrial intermembrane space protein connected to respiratory chain assembly. J Mol Biol 426:908-20 (2014) doi:10.1016/j.jmb.2013.12.001
